Participants:
- N-(2-hydroxy-fatty acyl)-dihydroceramide: CHEBI:192473; formula C6H11NO4R2, charge 0; SMILES [1*]C[C@@H](O)[C@H](CO)NC(=O)C([2*])O
- a 1,2-diacyl-sn-glycero-3-phospho-(1D-myo-inositol) [1-phosphatidyl-1D-myo-inositol(1−)]: CHEBI:57880; formula C11H16O13PR2, charge -1; SMILES *C(=O)OC[C@H](COP(=O)([O-])O[C@@H]1[C@H](O)[C@H](O)[C@@H](O)[C@H](O)[C@H]1O)OC(*)=O
- inositol-1-phospho-N-(2-hydroxy-fatty acyl)-dihydroceramide [inositol-1-phospho-N-(2-hydroxy-fatty acyl)-sphingoid base(1−)]: CHEBI:192475; formula C12H21NO12PR2, charge -1; SMILES [1*]C[C@@H](O)[C@H](COP(=O)([O-])O[C@@H]1[C@H](O)[C@H](O)[C@@H](O)[C@H](O)[C@H]1O)NC(=O)C([2*])O
- a 1,2-diacyl-sn-glycerol [1,2-diacyl-sn-glycerol]: CHEBI:17815; formula C5H6O5R2, charge 0; SMILES [1*]C(=O)OC[C@H](CO)OC([2*])=O
Reaction SMILES (left to right): [1*]C[C@@H](O)[C@H](CO)NC(=O)C([2*])O.*C(=O)OC[C@H](COP(=O)([O-])O[C@@H]1[C@H](O)[C@H](O)[C@@H](O)[C@H](O)[C@H]1O)OC(*)=O>>[1*]C[C@@H](O)[C@H](COP(=O)([O-])O[C@@H]1[C@H](O)[C@H](O)[C@@H](O)[C@H](O)[C@H]1O)NC(=O)C([2*])O.[1*]C(=O)OC[C@H](CO)OC([2*])=O
Status: approved, chemically balanced.

Enzymes curated in Swiss-Prot (1 proteins, 1 organisms):
- Bacteroides thetaiotaomicron (strain ATCC 29148 / DSM 2079 / JCM 5827 / CCUG 10774 / NCTC 10582 / VPI-5482 / E50): BT_1522, Phosphoinositol dihydroceramide synthase (Q8A7K2; curator inference; PMID:35725777)

Literature: PMID:31071294, PMID:35080445, PMID:35725777

These participants make up RHEA:72623: N-(2-hydroxy-fatty acyl)-dihydroceramide + a 1,2-diacyl-sn-glycero-3-phospho-(1D-myo-inositol) = inositol-1-phospho-N-(2-hydroxy-fatty acyl)-dihydroceramide + a 1,2-diacyl-sn-glycerol
